Glycan: (Gal)1 (GlcNAc)3 (LFuc)1 (Man)2 (Asn)1
KEGG glycan G12133

## Properties
Mass: 1242.2 (Asn)
Composition: (Gal)1 (GlcNAc)3 (LFuc)1 (Man)2 (Asn)1

## Cross-references
CCSD
GlyTouCan: G42556BP
JCGGDB: JCGG-STR028816
